4-Toluenesulfonate Degradation

ModelSEED biochemistry holds 5 reactions in this class.

Broader classes: Sulfoaromatic Compound Degradation; Aromatic Compound Degradation; Degradation/Utilization/Assimilation

Pathways whose reactions all fall in this class (2):
- 4-toluenesulfonate degradation I (4 reactions)
- 4-toluenesulfonate degradation II (1 reactions)